Pathway: (R)-pantothenate biosynthesis
Organism: Escherichia coli O6:H1 (strain CFT073 / ATCC 700928 / UPEC)

Class: Cofactor biosynthesis

Sub-pathway: (R)-pantoate from 3-methyl-2-oxobutanoate
Step 1 of 2: 3-methyl-2-oxobutanoate hydroxymethyltransferase, gene panB (c0165), UniProt Q8FL30, EC 2.1.2.11
  (6R)-5,10-methylene-5,6,7,8-tetrahydrofolate + 3-methyl-2-oxobutanoate + H2O = 2-dehydropantoate + (6S)-5,6,7,8-tetrahydrofolate [RHEA:11824]
  Cofactors: Mg(2+)
  Location: Cytoplasm
  Function: Catalyzes the reversible reaction in which hydroxymethyl group from 5,10-methylenetetrahydrofolate is transferred onto alpha-ketoisovalerate to form ketopantoate.
  Evidence for the pathway: by sequence model

Sub-pathway: beta-alanine from L-aspartate
Step 1 of 1: Aspartate 1-decarboxylase, gene panD (c0160), UniProt P0A791, EC 4.1.1.11
  L-aspartate + H(+) = beta-alanine + CO2 [RHEA:19497]
  Cofactors: pyruvate
  Location: Cytoplasm
  Function: Catalyzes the pyruvoyl-dependent decarboxylation of aspartate to produce beta-alanine.
  Evidence for the pathway: by sequence model

Sub-pathway: (R)-pantothenate from (R)-pantoate and beta-alanine
Step 1 of 1: Pantothenate synthetase, gene panC (c0164), UniProt Q8FL31, EC 6.3.2.1
  (R)-pantoate + beta-alanine + ATP = (R)-pantothenate + AMP + diphosphate + H(+) [RHEA:10912]
  Location: Cytoplasm
  Evidence for the pathway: by sequence model
